PRDM7 (Homo sapiens): relations recorded in Comparative Toxicogenomics Database
Gene-to-gene relations here were derived automatically, often by joining two papers through a shared chemical. They need not mean that one gene acts on the other.

PRDM7 has its state changed by DDC [PMID 11445284, 27129774].
PRDM7 is affected by S-(1,2-dichlorovinyl)-L-cysteine [PMID 35811015]; S-Adenosyl-L-methionine; benzo[a]pyrene [PMID 27901495]; copper(II) sulfate [PMID 19549813]; lipopolysaccharide [PMID 35811015]; paracetamol [PMID 26690555].